Traf2: innate immunity interactions
Curated in InnateDB. Organism: Mus musculus.

BIRC3 interacts with Traf2 (physical association). anti tag coimmunoprecipitation, epithelial cell, embryonic kidney cell line, PMID 18997794
Birc3 physically interacts with Traf2 (physical interaction). coimmunoprecipitation, T cell, hybridoma cell line, PMID 11181075
CD40 interacts with Traf2 (physical association). coimmunoprecipitation, mature B cell, B-lymphoma cell line, PMID 19667091; affinity chromatography technology, PMID 23334419; anti bait coimmunoprecipitation, PMID 23334419
CD40 physically interacts with Traf2 (physical interaction). gst pull down, kidney cell line, PMID 10080948
Casp2 physically interacts with Traf2 (physical interaction). anti tag coimmunoprecipitation, kidney cell line, PMID 15590671
Complex of 291 interactors (physical association; G3bp1 rna, Mug1 rna, Sepsecs rna, Kif24 rna, Rtn3 rna, Tmem210 rna, Bpifb5 rna, Bcas1 rna, Mamld1 rna, 4933411K16Rik rna, Mfge8 rna, Tead3 rna, Cope rna, P4htm rna, Dnttip1 rna, Rab11fip2 rna, Dnajc10 rna, Src rna, Fbxo28 rna, Fstl4 rna, Mrpl15 rna, Zc3h10 rna, Mob3b rna, Mt4 rna, Bdkrb1 rna, Hmox1 rna, 6030452D12Rik rna, Ubr3 rna, Ikbke rna, Ctnna1 rna, Dcaf7 rna, Kndc1 rna, Camk1g rna, Dcaf5 rna, Hira rna, Ranbp2 rna, Kpnb1 rna, Mink1 rna, BC025446 rna, 1700019G17Rik rna, Ddx17 rna, Taar9 rna, Pgf rna, Mapk8ip2 rna, Rps2 rna, Slc25a4 rna, Chid1 rna, Slc25a1 rna, Pycrl rna, Tmprss3 rna, Gm6460 rna, Draxin rna, Tnxb rna, Fus rna, Rangap1 rna, Stk17b rna, Gtpbp6 rna, Fgfr4 rna, Miox rna, 2310061C15Rik rna, Tnrc6c rna, Nlrc5 rna, Epn1 rna, Dlst rna, Neu1 rna, Asb13 rna, Rere rna, Luc7l2 rna, Srsf1 rna, Ccnc rna, Ebf4 rna, Chd4 rna, Mknk2 rna, Hadh rna, Scarf2 rna, 2310036O22Rik rna, Acsf2 rna, Cxcr4 rna, Ddi2 rna, Mtch2 rna, Zfp692 rna, Ifngr2 rna, March6 rna, Rundc3a rna, Snhg3 rna, Kpna2 rna, Sox15 rna, BC005537 rna, Hdac10 rna, Pcsk7 rna, Npm3 rna, Pfkl rna, Gabarap rna, Serpina10 rna, Ddx51 rna, Sdk2 rna, Csnk1g2 rna, Pi4ka rna, Rnf115 rna, Sumo3 rna, Gnpat rna, Masp2 rna, Tbrg4 rna, Vamp2 rna, Sdf2l1 rna, Alg9 rna, Cth rna, Parvg rna, Tssk5 rna, Sh3rf1 rna, Zranb2 rna, Sec24c rna, Recql5 rna, Psmd6 rna, Parl rna, Rsl24d1 rna, Rnf5 rna, Mdn1 rna, Rab4b rna, Rexo1 rna, Thumpd3 rna, Atp13a2 rna, Pou2af1 rna, Timm23 rna, Chd3 rna, Tmbim6 rna, Ifrd2 rna, Srsf5 rna, Gnas rna, Smg5 rna, Hnrnpab rna, Mal rna, Pex19 rna, Srpr rna, Rnf4 rna, Olfr1163 rna, Traf2 rna, Bap1 rna, Aspa rna, Shisa5 rna, Acaca rna, Ddx50 rna, Olfr684 rna, Rbx1 rna, Coq6 rna, Dtnb rna, Eif4g1 rna, Morc2a rna, Opn5 rna, Anapc2 rna, Lrrc33 rna, Rabggtb rna, Pdia6 rna, Tcf3 rna, Glt8d1 rna, Wdr61 rna, Inhbb rna, Adnp2 rna, Ilf3 rna, Ubp1 rna, Ranbp3 rna, R3hdm1 rna, Mcm7 rna, Xrn2 rna, Hiat1 rna, Mcm4 rna, Pa2g4 rna, P2rx4 rna, Dand5 rna, Slc29a1 rna, Elovl1 rna, Ccna2 rna, Rbm38 rna, Dtymk rna, Appbp2 rna, ORF61 rna, Mef2d rna, Mkrn1 rna, Tkt rna, Ddx49 rna, Dgkz rna, Amy1 rna, Nat10 rna, Ankzf1 rna, Cabin1 rna, Ptp4a2 rna, Lactb2 rna, Pml rna, Imp3 rna, Polr2d rna, Bst2 rna, Emd rna, 2010204K13Rik rna, D4Wsu53e rna, Lrrc71 rna, Rcl1 rna, Arhgap23 rna, Ahcy rna, Bhlhe40 rna, Cyb5r1 rna, Bag3 rna, Ivns1abp rna, Lphn1 rna, Ak2 rna, Spcs3 rna, Tug1 rna, Nedd8 rna, B4galt1 rna, Pitpnm2 rna, 2410001C21Rik rna, Actc1 rna, Rasal1 rna, Rnf123 rna, TDPOZ1 rna, 1300001I01Rik rna, Xrcc6bp1 rna, Rer1 rna, Cyb5b rna, Pcnp rna, Stmn1 rna, Nup62 rna, Gna11 rna, Ncapd2 rna, Dpp7 rna, Vipas39 rna, Arfgap1 rna, Cd72 rna, Mll2 rna, Klhdc2 rna, Mll3 rna, Rmnd1 rna, 2810008D09Rik rna, Wdr77 rna, Slc35c2 rna, Tlk2 rna, Pdcd6 rna, Irf3 rna, Rgl2 rna, Rrnad1 rna, Clk1 rna, BC005624 rna, Zcchc17 rna, Fermt3 rna, Dync1li1 rna, Ing4 rna, Ace rna, Mettl22 rna, Tef rna, Dnaja3 rna, Pafah1b3 rna, Pdcd11 rna, Atp2a1 rna, Sall1 rna, Ctsa rna, Atg4d rna, Rbm6 rna, Slc25a12 rna, Psmb7 rna, Dctn2 rna, Ino80 rna, Chtop rna, Fbxl3 rna, Bmi1 rna, Csnk1d rna, Arl1 rna, Clcn4-2 rna, Tuba3a rna, Oxct1 rna, Trim25 rna, Tbc1d23 rna, Pnp rna, Mbtd1 rna, Trim11 rna, Akt3 rna, Kif1c rna, Prpsap1 rna, Smap2 rna, Larp1 rna, Olfr456 rna, Supt4h1 rna, Spata2 rna, Uhrf1bp1l rna, Sae1 rna). rna immunoprecipitation, B cell, spleen, PMID 23553835
Complex of 3 interactors (physical association). anti tag coimmunoprecipitation, epithelial cell, kidney, PMID 10490605
Complex of 3 interactors (physical association). anti tag coimmunoprecipitation, fibroblast, PMID 18997794
Complex of 3 interactors (physical association). anti tag coimmunoprecipitation, kidney cell line, PMID 15590671
Complex of 3 interactors (physical association). coimmunoprecipitation, fibroblast, embryonic fibroblast cell line, PMID 18997794
Complex of 4 interactors (physical association). anti bait coimmunoprecipitation, B cell, B-lymphoma cell line, PMID 20614026
Complex of 4 interactors (physical association). anti tag coimmunoprecipitation, epithelial cell, embryonic kidney cell line, PMID 18997794
Complex of 6 interactors (physical association). coimmunoprecipitation, B cell, splenocyte, PMID 18635759
Complex of 8 interactors (physical association). coimmunoprecipitation, B cell, splenocyte, PMID 18635759
Complex of 9 interactors (physical association). coimmunoprecipitation, B cell, splenocyte, PMID 18635759
Itch interacts with Traf2 (physical association). coimmunoprecipitation, fibroblast, embryonic fibroblast cell line, PMID 20185725; affinity chromatography technology, PMID 20185725; affinity chromatography technology, PMID 21765415
MAVS interacts with Traf2 (physical association). anti tag coimmunoprecipitation, embryonic fibroblast, PMID 23951545
Map3k11 interacts with Traf2 (physical association). coimmunoprecipitation, fibroblast, embryonic fibroblast cell line, PMID 19918265
Map3k7 physically interacts with Traf2 (physical interaction). coimmunoprecipitation, epithelial cell, breast adenocarcinoma cell line, PMID 17384642
Map4k5 physically interacts with Traf2 (physical interaction). coimmunoprecipitation, epithelial cell, kidney, PMID 10490605
Nlrc5 interacts with Traf2 (physical association). anti bait coimmunoprecipitation, macrophage, peritoneal macrophage, PMID 26620909
TNFRSF4 physically interacts with Traf2 (physical interaction). anti tag coimmunoprecipitation, kidney cell line, PMID 9488716
TNFRSF8 physically interacts with Traf2 (physical interaction). gst pull down, PMID 8790394; two hybrid, PMID 8627180; pull down, PMID 8627180
Tab2 physically interacts with Traf2 (physical interaction). coimmunoprecipitation, macrophage, bone marrow, PMID 17384642
Tax1bp1 interacts with Traf2 (physical association). coimmunoprecipitation, fibroblast, embryonic fibroblast cell line, PMID 20185725; affinity chromatography technology, PMID 20185725; affinity chromatography technology, PMID 21765415
Tnfaip3 interacts with Traf2 (physical association). two hybrid, PMID 15102471; coimmunoprecipitation, fibroblast, embryonic fibroblast cell line, PMID 20185725; affinity chromatography technology, PMID 20185725; affinity chromatography technology, PMID 21765415
Traf2 interacts with BIRC2 (physical association). anti tag coimmunoprecipitation, kidney cell line, PMID 8548810; anti tag coimmunoprecipitation, epithelial cell, embryonic kidney cell line, PMID 18997794; affinity chromatography technology, PMID 8548810
Traf2 interacts with Csf1r (physical association). coimmunoprecipitation, bone marrow, PMID 24656046
Traf2 interacts with Mapkbp1 (physical association). anti tag coimmunoprecipitation, fibroblast, kidney cell line, PMID 19385034
Traf2 interacts with Rnf11 (physical association). coimmunoprecipitation, fibroblast, embryonic fibroblast cell line, PMID 20185725; affinity chromatography technology, PMID 20185725
Traf2 interacts with Tnfrsf13b (physical association). anti bait coimmunoprecipitation, B cell, spleen, PMID 20676093
Traf2 interacts with Tnfrsf1a (physical association). coimmunoprecipitation, embryonic fibroblast cell line, PMID 19150425; anti bait coimmunoprecipitation, PMID 18719121
Traf2 interacts with Trafd1 (physical association). anti tag coimmunoprecipitation, epithelial cell, kidney cell line, PMID 18849341
Traf2 physically interacts with Cblb (physical interaction). coimmunoprecipitation, B cell, spleen, PMID 17878343
Traf2 physically interacts with Cd40 (physical interaction). coimmunoprecipitation, B cell, B-cell lymphoma cell, PMID 17878362; gst pull down, kidney cell line, PMID 9990039; coimmunoprecipitation, PMID 10352240
Traf2 physically interacts with Tank (physical interaction). anti tag coimmunoprecipitation, kidney cell line, PMID 8608943; anti tag coimmunoprecipitation, epithelial cell, kidney, PMID 10490605
Traf2 physically interacts with Tnfrsf1a (physical interaction). gst pull down, kidney cell line, PMID 11181075; coimmunoprecipitation, embryonic fibroblast cell line, PMID 15175328; coimmunoprecipitation, fibroblast, PMID 10795740
Traf2 physically interacts with Traf1 (physical interaction). coimmunoprecipitation, T cell, hybridoma cell line, PMID 11181075
Traf2 physically interacts with Traip (physical interaction). pull down, kidney cell line, PMID 17544371
Ube2n interacts with Traf2 (physical association). coimmunoprecipitation, fibroblast, embryonic fibroblast cell line, PMID 20185725; affinity chromatography technology, PMID 20185725; affinity chromatography technology, PMID 21765415